Trafficking and processing of endosomal TLR

Organism: Homo sapiens
Source: Reactome R-HSA-1679131

Parent pathway: Toll-like Receptor Cascades

Mammalian TLR3, TLR7, TLR8, TLR9 are endosomal receptors that sense nucleic acids that have been released from endocytosed/phagocytosed bacteria, viruses or parasites. These TLRs have a ligand-recognition domain that faces the lumen of the endosome (which is topologically equivalent to the outside of the cell), a transmembrane domain, and a signaling domain that faces the cytosol.
Under normal conditions, self nucleic acids are not recognized by TLRs due to multiple levels of regulation including receptor compartmentalization, trafficking and proteolytic processing (Barton GM et al 2006, Ewald SE et al 2008). At steady state TLR3, TLR7, TLR8, TLR9 reside primarily in the endoplasmic reticulum (ER), however, their activation by specific ligands only occurs within acidified endolysosomal compartments (Hacker H et al 1998, Funami K et al 2004, Gibbard RJ et al 2006). Several chaperon proteins associate with TLRs in the ER to provide efficient translocation to endolysosome. Upon reaching endolysosomal compartments the ectodomains of TLR7 and TLR9 are proteolytically cleaved by cysteine endoproteases. Both full-length and cleaved C-terminus of TLR9 bind CpG-oligodeoxynucleotides, however it has been proposed that only the processed receptor is functional.
Although similar cleavage of TLR3 has been reported by Ewald et al 2011, other studies demonstrated that the N-terminal region of TLR3 ectodomain was implicated in ligand binding, thus TLR3 may function as a full-length receptor (Liu L et al 2008, Tokisue T et al 2008).
There are no data on TLR8 processing, although the cell biology of TLR8 is probably similar to TLR9 and TLR7 (Gibbard RJ et al 2006, Wei T et al 2009).
Evidence (PubMed): 18420935, 19521997, 18776324, 15226270, 18820679, 16857668, 16341217, 16144834, 21402738, 9799232

Steps in order:

Step 1: TLR folding by chaperones GP96 and CNPY3
GP96 (also known as GRP94, HSP90b1), a paralogue of HSP90 in the endoplasmic reticulum, acts as a chaperone for some integrines and Toll-like receptors. Macrophages or B-cells from gp96 knockout mice have abrogated function of TLR2, 4, 5, 7 and 9, but not TLR3 (Yang Y et al 2007, Liu B and Li Z 2008, Staron M et al 2010). GP96 interacts with TLRs and integrines via its C-terminal hydrophobic domain, formed by residues 652-678 (Wu S et al 2012). GP96 functions as a V-shaped dimer in ATP-dependent manner, however it remains unclear how ATP hydrolysis-dependent conformational changes of GP96 are regulated (Li Z and Srivastava PK 1993).
GP96 forms a complex with co-chaperone CNPY3, also known as PRAT4A. GP96-CNPY3 promotes the proper post-translational ectodomain folding of TLRs, but not TLR3 (Liu B et al 2010).
Inputs: 2 ATP(4-) [endoplasmic reticulum membrane] + 2 TLR7/8/9 [endoplasmic reticulum membrane] + Apo-GP96 dimer [endoplasmic reticulum lumen] + 2 CNPY3 [endoplasmic reticulum lumen]
Outputs: ATP-bound Gp96 dimer:CNPY3:TLR7/8/9 [endoplasmic reticulum membrane]
Where:
  TLR7/8/9 = any of TLR7, TLR9, TLR8
  Apo-GP96 dimer = complex of 2 HSP90B1
  ATP-bound Gp96 dimer:CNPY3:TLR7/8/9 = complex of 2 HSP90B1, 2 ATP(4-), 2 TLR7/8/9, 2 CNPY3
Evidence (PubMed): 19965672, 8344253, 17275357, 20865800, 22223641, 18509083
Leads to: step 2

Step 2: Folded full-length TLR7/8/9 dissociates from the GP96:CNPY3 complex
Folded TLR9 dissociates from GP96:CNPY3 complex (Liu B et al 2010) and translocates to the endolysosome with the aid of the membrane protein UNC93b. Here we assume that TLR7 and TLR8 behave in a similar manner.
Inputs: ATP-bound Gp96 dimer:CNPY3:TLR7/8/9 [endoplasmic reticulum membrane]
Outputs: 2 ADP(3-) [endoplasmic reticulum membrane] + folded FL-TLR7/8/9 [endoplasmic reticulum membrane] + Apo-GP96 dimer [endoplasmic reticulum lumen] + 2 CNPY3 [endoplasmic reticulum lumen]
Where:
  folded FL-TLR7/8/9 = any of full-length TLR7 dimer, FL-TLR8 dimer, FL-TLR9 dimer
  full-length TLR7 dimer = complex of 2 TLR7
  FL-TLR8 dimer = complex of 2 TLR8
  FL-TLR9 dimer = complex of 2 TLR9
Evidence (PubMed): 20865800
Leads to: step 3

Step 3: Full-length TLR3/7/8/9 binds to UNC93B1
Mammalian UNC93B1, a multi-transmembrane protein, directly associates with transmembrane domains of TLR3, TLR7, TLR8 and TLR9 (and mouse TLR13) in the ER and facilitates their translocation to endolysosome compartments (Brinkmann et al 2007; Kim et al 2008; Itoh H et al 2011). Mutant mouse and human cells that lack functional UNC93B1 showed disrupted signaling via the endosomal TLRs (Taneda K et al 2006; Fukui et al 2009; Kim YM et al 2008; Qi R et al 2010; Koehn J et al 2007). Furthermore, defects in the human gene encoding UNC93B1 are associated with the increased susceptibility to herpes simplex encephalitis (HSE) in children (Casrouge A et al 2006).
TLR7 and TLR9 compete for UNC931-dependent trafficking and under normal circumstances TLR9 predominates over TLR7. This preference for TLR9 is mediated by an N-terminal domain in UNC93B1 and is reversed to TLR7 if UNC93B1 loses the preferential N-terminal binding site via mutation of aspartate at position 34. Loss of binding to TLR9 and preferential association with TLR7 resulted in hyperresponsiveness to RNA ligands (Fukui et al 2009).
TLR3 appears to translocate to the endosomal compartment with equal efficiency regardless of the presence or absence of the N-terminal domain that mediates preference for TLR9. Thus, endosomal TLR trafficking is orchestrated by UNC93B1 which determines how efficiently each TLR is able to move from the ER to the endolysosomes to initiate host responses.
Inputs: intracellular TLR3/7/8/9 + UNC93B1
Outputs: intracellular TLR:UNC93B1
Location: endoplasmic reticulum membrane
Where:
  intracellular TLR3/7/8/9 = any of TLR3, folded FL-TLR7/8/9
  intracellular TLR:UNC93B1 = complex of intracellular TLR3/7/8/9, UNC93B1
Evidence (PubMed): 20855885, 16973841, 18082565, 16415873, 18305481, 17452530, 22164301, 19451267
Leads to: step 4

Step 4: Endosomal TLRs pass through the Golgi
TLRs traffic through the Golgi complex by the conventional secretory pathway and are routed to endolysosomes where they bind their ligands (Chockalingam A et al 2008, Ewald SE et al 2011). .
Inputs: intracellular TLR:UNC93B1 [endoplasmic reticulum membrane]
Outputs: intracellular TLR:UNC93B1 [Golgi membrane]
Evidence (PubMed): 19079358, 21402738
Leads to: step 5

Step 5: UNC93B1 delivers endosomal full-length TLRs to endolysosome
TLR3, 7, 8 and 9 activation occurs within acidified endolysosomal compartments. Inhibition of endosome acidification with bafilomicin A or chloroquine abrogated TLR's-mediated responses to pathogen-derived nucleic acids (Hacker H et al 1998, Funami K et al 2004, Gibbard RJ et al 2006, Kuznik A et al 2011). Upon stimulation, TLR3, 7, and 9 (and possibly TLR8) are transported to the signaling endosomes by UNC93B1, whereby they become functional receptors and bind to their specific ligands (Kim et al 2008, Ewald et al 2011). Although UNC93B1 is critically involved in TLRs trafficking it was dispensable for ligand binding by these TLRs (Kim YM et al 2008).
Inputs: intracellular TLR:UNC93B1 [Golgi membrane]
Outputs: FL-TLR9 dimer [endolysosome membrane] + TLR8 dimer [endolysosome membrane] + TLR3 [endolysosome membrane] + FL-TLR7 dimer [endolysosome membrane] + UNC93B1 [Golgi membrane]
Where:
  TLR8 dimer = complex of 2 TLR8
  FL-TLR7 dimer = complex of 2 TLR7
Evidence (PubMed): 15226270, 21398612, 18305481, 16857668, 21402738, 14716310, 9799232
Leads to: step 7, step 6

Step 6: TLR processing at low pH
Endosome maturation (acidification) is required for both the activation of TLR9 and TLR7 through proteolytic cleavage and the disassembly of pathogens, thereby releasing the TLR ligands within them. TLR7 and TLR9 are cleaved within their ectodomains by pH-sensitive cysteine endopeptidases. Cathepsins (CTS) B, K, L, and S, and asparagine endopeptidase (AEP, also known as legumain) have been implicated in endolysosomal TLR processing, however, several groups have reported somewhat controversial results on the role of specific proteases (Matsumoto F et al 2008, Park B et al 2008, Ewald SE et al 2008, Ewald SE et al 2011, Sepulveda FE et al 2009).
One study showed that TLR9 proteolysis is a multistep process with the initial cleavage that can be mediated by AEP or multiple members of the cathepsin family. The second event is mediated exclusively by cathepsins. TLR7 and TLR3 were reported to be cleaved in a similar manner (Ewald SE et al 2011). Cleavage of TLR3 is not shown in this reaction, since other studies demonstrated that the N-terminal region of TLR3 ectodomain was implicated in ligand binding, suggesting that TLR3 may function as a full-length receptor (Liu L et al 2008, Tokisue T et al 2008).
Both full-length receptor and cleaved fragment corresponding to the C-terminal part of TLR9 were capable to bind ligand, however only the processed form (TLR9 C-ter, aa 471-1032) was shown to bind MyD88 and induce signaling in different mouse cells (Ewald SE et al 2008).
Inputs: FL-TLR9 dimer + FL-TLR7 dimer
Outputs: C-ter-TLR9 dimer + C-ter TLR7 dimer
Location: endolysosome membrane
Catalyst: Legumain/Cathepsins [endolysosome lumen], cysteine-type endopeptidase activity (EC 3.4.22.-)
Activators (+): H+ [endolysosome lumen]
Where:
  C-ter-TLR9 dimer = complex of 2 TLR9(?-1032)
  C-ter TLR7 dimer = complex of 2 TLR7(?-1049)
  Legumain/Cathepsins = any of Cathepsins B, K, L, S, LGMN
  Cathepsins B, K, L, S = any of Cathepsin L1, CTSB(80-333), CTSK, CTSS
  Cathepsin L1 = complex of CTSL(114-288), CTSL(292-333)
Evidence (PubMed): 18166152, 18931679, 18820679, 21402738
Leads on, in another pathway, to: Engulfed CpG DNA binds to endosomal C-ter TLR9 (in Toll Like Receptor 9 (TLR9) Cascade)

Step 7: TLR9 processing at neutral pH
TLR9 traffics to an endosomal vesicle where it is processed by cathepsin S at neural pH to generate an N-terminal product (TLR9 N-ter, aa 1-723). The N-terminal fragment of TLR9 also binds ligand, but in contrast to the C-terminal fragment it inhibits TLR9 signaling. Thus, a proper balance between the two proteolytic events probably regulates TLR9-mediated host responses. (Chockalingam A et al 2011).
Inputs: FL-TLR9 dimer
Outputs: N-ter TLR9 dimer
Location: endolysosome membrane
Catalyst: CTSS-like proteins [endolysosome lumen], cysteine-type endopeptidase activity (active unit: CTSS) (EC 3.4.22.-)
Where:
  N-ter TLR9 dimer = complex of 2 TLR9(1-?)
  CTSS-like proteins = any of CTSS, CTSL2 (CTSV), CTSL(114-288)
Evidence (PubMed): 21604257
Leads on, in another pathway, to: Engulfed CpG DNA binds to endosomal N-ter TLR9 dimer (in Toll Like Receptor 9 (TLR9) Cascade); Engulfed CpG DNA binds to endosomal full-length TLR9 (in Toll Like Receptor 9 (TLR9) Cascade)

Members (13): CNPY3, CTSB, CTSK, CTSL, CTSS, CTSV, HSP90B1, LGMN, TLR3, TLR7, TLR8, TLR9, UNC93B1